Pathway: L-serine biosynthesis
Organism: Limosilactobacillus fermentum (strain NBRC 3956 / LMG 18251) (Lactobacillus fermentum)

Class: Amino-acid biosynthesis

Sub-pathway: L-serine from 3-phospho-D-glycerate
Step 2 of 3: Phosphoserine aminotransferase, gene serC (LAF_0768), UniProt B2GBS2, EC 2.6.1.52
  O-phospho-L-serine + 2-oxoglutarate = 3-phosphooxypyruvate + L-glutamate [RHEA:14329]
  4-(phosphooxy)-L-threonine + 2-oxoglutarate = (R)-3-hydroxy-2-oxo-4-phosphooxybutanoate + L-glutamate [RHEA:16573]
  Cofactors: pyridoxal 5'-phosphate
  Location: Cytoplasm
  Evidence for the pathway: by sequence model
